Curated chemical-gene interactions, Comparative Toxicogenomics Database (part 18 of 20)
Organism: Homo sapiens

- the compound promotes the reaction [RORA protein binds to TAPBP gene] (PMID 28238834)
- the compound promotes the reaction [RORA protein binds to TARBP1 gene] (PMID 28238834)
- the compound promotes the reaction [RORA protein binds to TAS1R2 gene] (PMID 28238834)
- the compound promotes the reaction [RORA protein binds to TAS2R13 gene] (PMID 28238834)
- the compound promotes the reaction [RORA protein binds to TAS2R16 gene] (PMID 28238834)
- the compound promotes the reaction [RORA protein binds to TAS2R19 gene] (PMID 28238834)
- the compound promotes the reaction [RORA protein binds to TAS2R1 gene] (PMID 28238834)
- the compound promotes the reaction [RORA protein binds to TAS2R20 gene] (PMID 28238834)
- the compound promotes the reaction [RORA protein binds to TAS2R38 gene] (PMID 28238834)
- the compound promotes the reaction [RORA protein binds to TAS2R39 gene] (PMID 28238834)
- the compound promotes the reaction [RORA protein binds to TAS2R3 gene] (PMID 28238834)
- the compound promotes the reaction [RORA protein binds to TAS2R40 gene] (PMID 28238834)
- the compound promotes the reaction [RORA protein binds to TAS2R46 gene] (PMID 28238834)
- the compound promotes the reaction [RORA protein binds to TAS2R4 gene] (PMID 28238834)
- the compound promotes the reaction [RORA protein binds to TAS2R60 gene] (PMID 28238834)
- the compound promotes the reaction [RORA protein binds to TAS2R8 gene] (PMID 28238834)
- the compound promotes the reaction [RORA protein binds to TAS2R9 gene] (PMID 28238834)
- the compound promotes the reaction [RORA protein binds to TAT gene] (PMID 28238834)
- the compound promotes the reaction [RORA protein binds to TAX1BP1 gene] (PMID 28238834)
- the compound promotes the reaction [RORA protein binds to TAX1BP3 gene] (PMID 28238834)
- the compound promotes the reaction [RORA protein binds to TBC1D16 gene] (PMID 28238834)
- the compound promotes the reaction [RORA protein binds to TBC1D22A gene] (PMID 28238834)
- the compound promotes the reaction [RORA protein binds to TBC1D23 gene] (PMID 28238834)
- the compound promotes the reaction [RORA protein binds to TBC1D24 gene] (PMID 28238834)
- the compound promotes the reaction [RORA protein binds to TBC1D25 gene] (PMID 28238834)
- the compound promotes the reaction [RORA protein binds to TBC1D2 gene] (PMID 28238834)
- the compound promotes the reaction [RORA protein binds to TBC1D31 gene] (PMID 28238834)
- the compound promotes the reaction [RORA protein binds to TBC1D5 gene] (PMID 28238834)
- the compound promotes the reaction [RORA protein binds to TBC1D9 gene] (PMID 28238834)
- the compound promotes the reaction [RORA protein binds to TBCD gene] (PMID 28238834)
- the compound promotes the reaction [RORA protein binds to TBCEL gene] (PMID 28238834)
- the compound promotes the reaction [RORA protein binds to TBKBP1 gene] (PMID 28238834)
- the compound promotes the reaction [RORA protein binds to TBL1Y gene] (PMID 28238834)
- the compound promotes the reaction [RORA protein binds to TBL2 gene] (PMID 28238834)
- the compound promotes the reaction [RORA protein binds to TBPL1 gene] (PMID 28238834)
- the compound promotes the reaction [RORA protein binds to TBX15 gene] (PMID 28238834)
- the compound promotes the reaction [RORA protein binds to TBX22 gene] (PMID 28238834)
- the compound promotes the reaction [RORA protein binds to TBX5 gene] (PMID 28238834)
- the compound promotes the reaction [RORA protein binds to TBXAS1 gene] (PMID 28238834)
- the compound promotes the reaction [RORA protein binds to TC2N gene] (PMID 28238834)
- the compound promotes the reaction [RORA protein binds to TCEAL4 gene] (PMID 28238834)
- the compound promotes the reaction [RORA protein binds to TCEAL8 gene] (PMID 28238834)
- the compound promotes the reaction [RORA protein binds to TCEB3 gene] (PMID 28238834)
- the compound promotes the reaction [RORA protein binds to TCERG1L gene] (PMID 28238834)
- the compound promotes the reaction [RORA protein binds to TCF19 gene] (PMID 28238834)
- the compound promotes the reaction [RORA protein binds to TCF20 gene] (PMID 28238834)
- the compound promotes the reaction [RORA protein binds to TCF21 gene] (PMID 28238834)
- the compound promotes the reaction [RORA protein binds to TCF3 gene] (PMID 28238834)
- the compound promotes the reaction [RORA protein binds to TCF4 gene] (PMID 28238834)
- the compound promotes the reaction [RORA protein binds to TCF7 gene] (PMID 28238834)
- the compound promotes the reaction [RORA protein binds to TCHHL1 gene] (PMID 28238834)
- the compound promotes the reaction [RORA protein binds to TCL1B gene] (PMID 28238834)
- the compound promotes the reaction [RORA protein binds to TCL6 gene] (PMID 28238834)
- the compound promotes the reaction [RORA protein binds to TCN2 gene] (PMID 28238834)
- the compound promotes the reaction [RORA protein binds to TCP11L1 gene] (PMID 28238834)
- the compound promotes the reaction [RORA protein binds to TDH gene] (PMID 28238834)
- the compound promotes the reaction [RORA protein binds to TDO2 gene] (PMID 28238834)
- the compound promotes the reaction [RORA protein binds to TDP1 gene] (PMID 28238834)
- the compound promotes the reaction [RORA protein binds to TDRD10 gene] (PMID 28238834)
- the compound promotes the reaction [RORA protein binds to TDRD1 gene] (PMID 28238834)
- the compound promotes the reaction [RORA protein binds to TDRD3 gene] (PMID 28238834)
- the compound promotes the reaction [RORA protein binds to TDRD6 gene] (PMID 28238834)
- the compound promotes the reaction [RORA protein binds to TDRD9 gene] (PMID 28238834)
- the compound promotes the reaction [RORA protein binds to TEAD1 gene] (PMID 28238834)
- the compound promotes the reaction [RORA protein binds to TEC gene] (PMID 28238834)
- the compound promotes the reaction [RORA protein binds to TECR gene] (PMID 28238834)
- the compound promotes the reaction [RORA protein binds to TECTA gene] (PMID 28238834)
- the compound promotes the reaction [RORA protein binds to TEF gene] (PMID 28238834)
- the compound promotes the reaction [RORA protein binds to TEK gene] (PMID 28238834)
- the compound promotes the reaction [RORA protein binds to TEKT3 gene] (PMID 28238834)
- the compound promotes the reaction [RORA protein binds to TENM1 gene] (PMID 28238834)
- the compound promotes the reaction [RORA protein binds to TENM3 gene] (PMID 28238834)
- the compound promotes the reaction [RORA protein binds to TES gene] (PMID 28238834)
- the compound promotes the reaction [RORA protein binds to TESK2 gene] (PMID 28238834)
- the compound promotes the reaction [RORA protein binds to TESMIN gene] (PMID 28238834)
- the compound promotes the reaction [RORA protein binds to TEX10 gene] (PMID 28238834)
- the compound promotes the reaction [RORA protein binds to TEX14 gene] (PMID 28238834)
- the compound promotes the reaction [RORA protein binds to TEX15 gene] (PMID 28238834)
- the compound promotes the reaction [RORA protein binds to TEX261 gene] (PMID 28238834)
- the compound promotes the reaction [RORA protein binds to TEX264 gene] (PMID 28238834)
- the compound promotes the reaction [RORA protein binds to TEX2 gene] (PMID 28238834)
- the compound promotes the reaction [RORA protein binds to TFAM gene] (PMID 28238834)
- the compound promotes the reaction [RORA protein binds to TFAP2B gene] (PMID 28238834)
- the compound promotes the reaction [RORA protein binds to TFAP2E gene] (PMID 28238834)
- the compound promotes the reaction [RORA protein binds to TFB1M gene] (PMID 28238834)
- the compound promotes the reaction [RORA protein binds to TFB2M gene] (PMID 28238834)
- the compound promotes the reaction [RORA protein binds to TFCP2 gene] (PMID 28238834)
- the compound promotes the reaction [RORA protein binds to TFCP2L1 gene] (PMID 28238834)
- the compound promotes the reaction [RORA protein binds to TFDP1 gene] (PMID 28238834)
- the compound promotes the reaction [RORA protein binds to TFDP2 gene] (PMID 28238834)
- the compound promotes the reaction [RORA protein binds to TFDP3 gene] (PMID 28238834)
- the compound promotes the reaction [RORA protein binds to TFEC gene] (PMID 28238834)
- the compound promotes the reaction [RORA protein binds to TFF1 gene] (PMID 28238834)
- the compound promotes the reaction [RORA protein binds to TF gene] (PMID 28238834)
- the compound promotes the reaction [RORA protein binds to TFPT gene] (PMID 28238834)
- the compound promotes the reaction [RORA protein binds to TGDS gene] (PMID 28238834)
- the compound promotes the reaction [RORA protein binds to T gene] (PMID 28238834)
- the compound promotes the reaction [RORA protein binds to TGFA gene] (PMID 28238834)
- the compound promotes the reaction [RORA protein binds to TGFB2 gene] (PMID 28238834)
- the compound promotes the reaction [RORA protein binds to TGFBR2 gene] (PMID 28238834)
- the compound promotes the reaction [RORA protein binds to TG gene] (PMID 28238834)
- the compound promotes the reaction [RORA protein binds to TGIF2LX gene] (PMID 28238834)
- the compound promotes the reaction [RORA protein binds to TGIF2LY gene] (PMID 28238834)
- the compound promotes the reaction [RORA protein binds to TGM1 gene] (PMID 28238834)
- the compound promotes the reaction [RORA protein binds to TGM2 gene] (PMID 28238834)
- the compound promotes the reaction [RORA protein binds to TGM5 gene] (PMID 28238834)
- the compound promotes the reaction [RORA protein binds to TGOLN2 gene] (PMID 28238834)
- the compound promotes the reaction [RORA protein binds to TH1L gene] (PMID 28238834)
- the compound promotes the reaction [RORA protein binds to THADA gene] (PMID 28238834)
- the compound promotes the reaction [RORA protein binds to THAP11 gene] (PMID 28238834)
- the compound promotes the reaction [RORA protein binds to THAP12 gene] (PMID 28238834)
- the compound promotes the reaction [RORA protein binds to THAP3 gene] (PMID 28238834)
- the compound promotes the reaction [RORA protein binds to THAP6 gene] (PMID 28238834)
- the compound promotes the reaction [RORA protein binds to THBS2 gene] (PMID 28238834)
- the compound promotes the reaction [RORA protein binds to THBS3 gene] (PMID 28238834)
- the compound promotes the reaction [RORA protein binds to THEM5 gene] (PMID 28238834)
- the compound promotes the reaction [RORA protein binds to THNSL1 gene] (PMID 28238834)
- the compound promotes the reaction [RORA protein binds to THOC2 gene] (PMID 28238834)
- the compound promotes the reaction [RORA protein binds to THOC4 gene] (PMID 28238834)
- the compound promotes the reaction [RORA protein binds to THOC7 gene] (PMID 28238834)
- the compound promotes the reaction [RORA protein binds to THOP1 gene] (PMID 28238834)
- the compound promotes the reaction [RORA protein binds to THPO gene] (PMID 28238834)
- the compound promotes the reaction [RORA protein binds to THRA gene] (PMID 28238834)
- the compound promotes the reaction [RORA protein binds to THSD4 gene] (PMID 28238834)
- the compound promotes the reaction [RORA protein binds to THUMPD1 gene] (PMID 28238834)
- the compound promotes the reaction [RORA protein binds to THYN1 gene] (PMID 28238834)
- the compound promotes the reaction [RORA protein binds to TIAM1 gene] (PMID 28238834)
- the compound promotes the reaction [RORA protein binds to TIAM2 gene] (PMID 28238834)
- the compound promotes the reaction [RORA protein binds to TIFAB gene] (PMID 28238834)
- the compound promotes the reaction [RORA protein binds to TIFA gene] (PMID 28238834)
- the compound promotes the reaction [RORA protein binds to TIGD1 gene] (PMID 28238834)
- the compound promotes the reaction [RORA protein binds to TIGD3 gene] (PMID 28238834)
- the compound promotes the reaction [RORA protein binds to TIGD7 gene] (PMID 28238834)
- the compound promotes the reaction [RORA protein binds to TIMD4 gene] (PMID 28238834)
- the compound promotes the reaction [RORA protein binds to TIMM10B gene] (PMID 28238834)
- the compound promotes the reaction [RORA protein binds to TIMM10 gene] (PMID 28238834)
- the compound promotes the reaction [RORA protein binds to TIMM17B gene] (PMID 28238834)
- the compound promotes the reaction [RORA protein binds to TIMM23 gene] (PMID 28238834)
- the compound promotes the reaction [RORA protein binds to TIMM8B gene] (PMID 28238834)
- the compound promotes the reaction [RORA protein binds to TIMP2 gene] (PMID 28238834)
- the compound promotes the reaction [RORA protein binds to TIMP3 gene] (PMID 28238834)
- the compound promotes the reaction [RORA protein binds to TIMP4 gene] (PMID 28238834)
- the compound promotes the reaction [RORA protein binds to TINCR gene] (PMID 28238834)
- the compound promotes the reaction [RORA protein binds to TIPARP gene] (PMID 28238834)
- the compound promotes the reaction [RORA protein binds to TIPRL gene] (PMID 28238834)
- the compound promotes the reaction [RORA protein binds to TJP2 gene] (PMID 28238834)
- the compound promotes the reaction [RORA protein binds to TKT gene] (PMID 28238834)
- the compound promotes the reaction [RORA protein binds to TKTL1 gene] (PMID 28238834)
- the compound promotes the reaction [RORA protein binds to TLE1 gene] (PMID 28238834)
- the compound promotes the reaction [RORA protein binds to TLL1 gene] (PMID 28238834)
- the compound promotes the reaction [RORA protein binds to TLN1 gene] (PMID 28238834)
- the compound promotes the reaction [RORA protein binds to TLN2 gene] (PMID 28238834)
- the compound promotes the reaction [RORA protein binds to TLR10 gene] (PMID 28238834)
- the compound promotes the reaction [RORA protein binds to TLR1 gene] (PMID 28238834)
- the compound promotes the reaction [RORA protein binds to TLR2 gene] (PMID 28238834)
- the compound promotes the reaction [RORA protein binds to TLR4 gene] (PMID 28238834)
- the compound promotes the reaction [RORA protein binds to TLR5 gene] (PMID 28238834)
- the compound promotes the reaction [RORA protein binds to TLR9 gene] (PMID 28238834)
- the compound promotes the reaction [RORA protein binds to TM4SF18 gene] (PMID 28238834)
- the compound promotes the reaction [RORA protein binds to TM4SF19 gene] (PMID 28238834)
- the compound promotes the reaction [RORA protein binds to TM4SF1 gene] (PMID 28238834)
- the compound promotes the reaction [RORA protein binds to TM4SF20 gene] (PMID 28238834)
- the compound promotes the reaction [RORA protein binds to TM4SF4 gene] (PMID 28238834)
- the compound promotes the reaction [RORA protein binds to TM4SF5 gene] (PMID 28238834)
- the compound promotes the reaction [RORA protein binds to TM6SF1 gene] (PMID 28238834)
- the compound promotes the reaction [RORA protein binds to TM9SF3 gene] (PMID 28238834)
- the compound promotes the reaction [RORA protein binds to TM9SF4 gene] (PMID 28238834)
- the compound promotes the reaction [RORA protein binds to TMA7 gene] (PMID 28238834)
- the compound promotes the reaction [RORA protein binds to TMBIM1 gene] (PMID 28238834)
- the compound promotes the reaction [RORA protein binds to TMC1 gene] (PMID 28238834)
- the compound promotes the reaction [RORA protein binds to TMC6 gene] (PMID 28238834)
- the compound promotes the reaction [RORA protein binds to TMC7 gene] (PMID 28238834)
- the compound promotes the reaction [RORA protein binds to TMCC1 gene] (PMID 28238834)
- the compound promotes the reaction [RORA protein binds to TMCC2 gene] (PMID 28238834)
- the compound promotes the reaction [RORA protein binds to TMCO1 gene] (PMID 28238834)
- the compound promotes the reaction [RORA protein binds to TMCO4 gene] (PMID 28238834)
- the compound promotes the reaction [RORA protein binds to TMCO5 gene] (PMID 28238834)
- the compound promotes the reaction [RORA protein binds to TMCO6 gene] (PMID 28238834)
- the compound promotes the reaction [RORA protein binds to TMED6 gene] (PMID 28238834)
- the compound promotes the reaction [RORA protein binds to TMEFF1 gene] (PMID 28238834)
- the compound promotes the reaction [RORA protein binds to TMEM100 gene] (PMID 28238834)
- the compound promotes the reaction [RORA protein binds to TMEM102 gene] (PMID 28238834)
- the compound promotes the reaction [RORA protein binds to TMEM106A gene] (PMID 28238834)
- the compound promotes the reaction [RORA protein binds to TMEM108 gene] (PMID 28238834)
- the compound promotes the reaction [RORA protein binds to TMEM109 gene] (PMID 28238834)
- the compound promotes the reaction [RORA protein binds to TMEM123 gene] (PMID 28238834)
- the compound promotes the reaction [RORA protein binds to TMEM125 gene] (PMID 28238834)
- the compound promotes the reaction [RORA protein binds to TMEM126A gene] (PMID 28238834)
- the compound promotes the reaction [RORA protein binds to TMEM127 gene] (PMID 28238834)
- the compound promotes the reaction [RORA protein binds to TMEM132B gene] (PMID 28238834)
- the compound promotes the reaction [RORA protein binds to TMEM132C gene] (PMID 28238834)
- the compound promotes the reaction [RORA protein binds to TMEM132D gene] (PMID 28238834)
- the compound promotes the reaction [RORA protein binds to TMEM132E gene] (PMID 28238834)
- the compound promotes the reaction [RORA protein binds to TMEM133 gene] (PMID 28238834)
- the compound promotes the reaction [RORA protein binds to TMEM135 gene] (PMID 28238834)
- the compound promotes the reaction [RORA protein binds to TMEM139 gene] (PMID 28238834)
- the compound promotes the reaction [RORA protein binds to TMEM14B gene] (PMID 28238834)
- the compound promotes the reaction [RORA protein binds to TMEM185A gene] (PMID 28238834)
- the compound promotes the reaction [RORA protein binds to TMEM185B gene] (PMID 28238834)
- the compound promotes the reaction [RORA protein binds to TMEM18 gene] (PMID 28238834)
- the compound promotes the reaction [RORA protein binds to TMEM200B gene] (PMID 28238834)
- the compound promotes the reaction [RORA protein binds to TMEM200C gene] (PMID 28238834)
- the compound promotes the reaction [RORA protein binds to TMEM207 gene] (PMID 28238834)
- the compound promotes the reaction [RORA protein binds to TMEM208 gene] (PMID 28238834)
- the compound promotes the reaction [RORA protein binds to TMEM225 gene] (PMID 28238834)
- the compound promotes the reaction [RORA protein binds to TMEM237 gene] (PMID 28238834)
- the compound promotes the reaction [RORA protein binds to TMEM255B gene] (PMID 28238834)
- the compound promotes the reaction [RORA protein binds to TMEM26 gene] (PMID 28238834)
- the compound promotes the reaction [RORA protein binds to TMEM270 gene] (PMID 28238834)
- the compound promotes the reaction [RORA protein binds to TMEM27 gene] (PMID 28238834)
- the compound promotes the reaction [RORA protein binds to TMEM33 gene] (PMID 28238834)
- the compound promotes the reaction [RORA protein binds to TMEM35 gene] (PMID 28238834)
- the compound promotes the reaction [RORA protein binds to TMEM41A gene] (PMID 28238834)
- the compound promotes the reaction [RORA protein binds to TMEM44 gene] (PMID 28238834)
- the compound promotes the reaction [RORA protein binds to TMEM45B gene] (PMID 28238834)
- the compound promotes the reaction [RORA protein binds to TMEM47 gene] (PMID 28238834)
- the compound promotes the reaction [RORA protein binds to TMEM50A gene] (PMID 28238834)
- the compound promotes the reaction [RORA protein binds to TMEM50B gene] (PMID 28238834)
- the compound promotes the reaction [RORA protein binds to TMEM51 gene] (PMID 28238834)
- the compound promotes the reaction [RORA protein binds to TMEM55A gene] (PMID 28238834)
- the compound promotes the reaction [RORA protein binds to TMEM59 gene] (PMID 28238834)
- the compound promotes the reaction [RORA protein binds to TMEM5 gene] (PMID 28238834)
- the compound promotes the reaction [RORA protein binds to TMEM64 gene] (PMID 28238834)
- the compound promotes the reaction [RORA protein binds to TMEM67 gene] (PMID 28238834)
- the compound promotes the reaction [RORA protein binds to TMEM68 gene] (PMID 28238834)
- the compound promotes the reaction [RORA protein binds to TMEM71 gene] (PMID 28238834)
- the compound promotes the reaction [RORA protein binds to TMEM79 gene] (PMID 28238834)
- the compound promotes the reaction [RORA protein binds to TMEM98 gene] (PMID 28238834)
- the compound promotes the reaction [RORA protein binds to TMEM9B gene] (PMID 28238834)
- the compound promotes the reaction [RORA protein binds to TMEM9 gene] (PMID 28238834)
- the compound promotes the reaction [RORA protein binds to TMF1 gene] (PMID 28238834)
- the compound promotes the reaction [RORA protein binds to TMOD1 gene] (PMID 28238834)
- the compound promotes the reaction [RORA protein binds to TMOD2 gene] (PMID 28238834)
- the compound promotes the reaction [RORA protein binds to TMOD4 gene] (PMID 28238834)
- the compound promotes the reaction [RORA protein binds to TMPRSS11D gene] (PMID 28238834)
- the compound promotes the reaction [RORA protein binds to TMPRSS11E gene] (PMID 28238834)
- the compound promotes the reaction [RORA protein binds to TMPRSS13 gene] (PMID 28238834)
- the compound promotes the reaction [RORA protein binds to TMPRSS3 gene] (PMID 28238834)
- the compound promotes the reaction [RORA protein binds to TMPRSS4 gene] (PMID 28238834)
- the compound promotes the reaction [RORA protein binds to TMPRSS5 gene] (PMID 28238834)
- the compound promotes the reaction [RORA protein binds to TMPRSS6 gene] (PMID 28238834)
- the compound promotes the reaction [RORA protein binds to TMTC1 gene] (PMID 28238834)
- the compound promotes the reaction [RORA protein binds to TNC gene] (PMID 28238834)
- the compound promotes the reaction [RORA protein binds to TNFAIP2 gene] (PMID 28238834)
- the compound promotes the reaction [RORA protein binds to TNFAIP3 gene] (PMID 28238834)
- the compound promotes the reaction [RORA protein binds to TNFAIP8 gene] (PMID 28238834)
- the compound promotes the reaction [RORA protein binds to TNFAIP8L3 gene] (PMID 28238834)
- the compound promotes the reaction [RORA protein binds to TNFRSF10B gene] (PMID 28238834)
- the compound promotes the reaction [RORA protein binds to TNFRSF10C gene] (PMID 28238834)
- the compound promotes the reaction [RORA protein binds to TNFRSF10D gene] (PMID 28238834)
- the compound promotes the reaction [RORA protein binds to TNFRSF11A gene] (PMID 28238834)
- the compound promotes the reaction [RORA protein binds to TNFRSF11B gene] (PMID 28238834)
- the compound promotes the reaction [RORA protein binds to TNFRSF19 gene] (PMID 28238834)
- the compound promotes the reaction [RORA protein binds to TNFRSF1A gene] (PMID 28238834)
- the compound promotes the reaction [RORA protein binds to TNFRSF21 gene] (PMID 28238834)
- the compound promotes the reaction [RORA protein binds to TNFRSF6B gene] (PMID 28238834)
- the compound promotes the reaction [RORA protein binds to TNFRSF9 gene] (PMID 28238834)
- the compound promotes the reaction [RORA protein binds to TNFSF10 gene] (PMID 28238834)
- the compound promotes the reaction [RORA protein binds to TNFSF13 gene] (PMID 28238834)
- the compound promotes the reaction [RORA protein binds to TNFSF14 gene] (PMID 28238834)
- the compound promotes the reaction [RORA protein binds to TNFSF15 gene] (PMID 28238834)
- the compound promotes the reaction [RORA protein binds to TNFSF4 gene] (PMID 28238834)
- the compound promotes the reaction [RORA protein binds to TNFSF8 gene] (PMID 28238834)
- the compound promotes the reaction [RORA protein binds to TNIK gene] (PMID 28238834)
- the compound promotes the reaction [RORA protein binds to TNIP1 gene] (PMID 28238834)
- the compound promotes the reaction [RORA protein binds to TNKS1BP1 gene] (PMID 28238834)
- the compound promotes the reaction [RORA protein binds to TNKS gene] (PMID 28238834)
- the compound promotes the reaction [RORA protein binds to TNNC1 gene] (PMID 28238834)
- the compound promotes the reaction [RORA protein binds to TNNI1 gene] (PMID 28238834)
- the compound promotes the reaction [RORA protein binds to TNNI3K gene] (PMID 28238834)
- the compound promotes the reaction [RORA protein binds to TNNT1 gene] (PMID 28238834)
- the compound promotes the reaction [RORA protein binds to TNP1 gene] (PMID 28238834)
- the compound promotes the reaction [RORA protein binds to TNP2 gene] (PMID 28238834)
- the compound promotes the reaction [RORA protein binds to TNS1 gene] (PMID 28238834)
- the compound promotes the reaction [RORA protein binds to TNS3 gene] (PMID 28238834)
- the compound promotes the reaction [RORA protein binds to TNS4 gene] (PMID 28238834)
- the compound promotes the reaction [RORA protein binds to TNXB gene] (PMID 28238834)
- the compound promotes the reaction [RORA protein binds to TOB1 gene] (PMID 28238834)
- the compound promotes the reaction [RORA protein binds to TOE1 gene] (PMID 28238834)
- the compound promotes the reaction [RORA protein binds to TOM1 gene] (PMID 28238834)
- the compound promotes the reaction [RORA protein binds to TOM1L2 gene] (PMID 28238834)
- the compound promotes the reaction [RORA protein binds to TOMM34 gene] (PMID 28238834)
- the compound promotes the reaction [RORA protein binds to TOMM70A gene] (PMID 28238834)
- the compound promotes the reaction [RORA protein binds to TOP2A gene] (PMID 28238834)
- the compound promotes the reaction [RORA protein binds to TOP2B gene] (PMID 28238834)
- the compound promotes the reaction [RORA protein binds to TOR1A gene] (PMID 28238834)
- the compound promotes the reaction [RORA protein binds to TOR1AIP2 gene] (PMID 28238834)
- the compound promotes the reaction [RORA protein binds to TOR1B gene] (PMID 28238834)
- the compound promotes the reaction [RORA protein binds to TP53AIP1 gene] (PMID 28238834)
- the compound promotes the reaction [RORA protein binds to TP53BP1 gene] (PMID 28238834)
- the compound promotes the reaction [RORA protein binds to TP53BP2 gene] (PMID 28238834)
- the compound promotes the reaction [RORA protein binds to TP53INP1 gene] (PMID 28238834)
- the compound promotes the reaction [RORA protein binds to TP53TG3 gene] (PMID 28238834)
- the compound promotes the reaction [RORA protein binds to TP63 gene] (PMID 28238834)
- the compound promotes the reaction [RORA protein binds to TP73 gene] (PMID 28238834)
- the compound promotes the reaction [RORA protein binds to TPCN1 gene] (PMID 28238834)
- the compound promotes the reaction [RORA protein binds to TPD52 gene] (PMID 28238834)
- the compound promotes the reaction [RORA protein binds to TPH2 gene] (PMID 28238834)
- the compound promotes the reaction [RORA protein binds to TPK1 gene] (PMID 28238834)
- the compound promotes the reaction [RORA protein binds to TPM1 gene] (PMID 28238834)
- the compound promotes the reaction [RORA protein binds to TPM3 gene] (PMID 28238834)
- the compound promotes the reaction [RORA protein binds to TPO gene] (PMID 28238834)
- the compound promotes the reaction [RORA protein binds to TPRKB gene] (PMID 28238834)
- the compound promotes the reaction [RORA protein binds to TPRX1 gene] (PMID 28238834)
- the compound promotes the reaction [RORA protein binds to TPSAB1 gene] (PMID 28238834)
- the compound promotes the reaction [RORA protein binds to TPSB2 gene] (PMID 28238834)
- the compound promotes the reaction [RORA protein binds to TPSD1 gene] (PMID 28238834)
- the compound promotes the reaction [RORA protein binds to TRADD gene] (PMID 28238834)
- the compound promotes the reaction [RORA protein binds to TRAF1 gene] (PMID 28238834)
- the compound promotes the reaction [RORA protein binds to TRAF3IP2 gene] (PMID 28238834)
- the compound promotes the reaction [RORA protein binds to TRAF3IP3 gene] (PMID 28238834)
- the compound promotes the reaction [RORA protein binds to TRAF5 gene] (PMID 28238834)
- the compound promotes the reaction [RORA protein binds to TRA gene] (PMID 28238834)
- the compound promotes the reaction [RORA protein binds to TRAK1 gene] (PMID 28238834)
- the compound promotes the reaction [RORA protein binds to TRAM1 gene] (PMID 28238834)
- the compound promotes the reaction [RORA protein binds to TRAM1L1 gene] (PMID 28238834)
- the compound promotes the reaction [RORA protein binds to TRAP1 gene] (PMID 28238834)
- the compound promotes the reaction [RORA protein binds to TRAPPC2B gene] (PMID 28238834)
- the compound promotes the reaction [RORA protein binds to TRAPPC2L gene] (PMID 28238834)
- the compound promotes the reaction [RORA protein binds to TRAPPC3L gene] (PMID 28238834)
- the compound promotes the reaction [RORA protein binds to TRAPPC4 gene] (PMID 28238834)
- the compound promotes the reaction [RORA protein binds to TRAPPC6B gene] (PMID 28238834)
- the compound promotes the reaction [RORA protein binds to TRAT1 gene] (PMID 28238834)
- the compound promotes the reaction [RORA protein binds to TRBC1 gene] (PMID 28238834)
- the compound promotes the reaction [RORA protein binds to TRBV21-1 gene] (PMID 28238834)
- the compound promotes the reaction [RORA protein binds to TRBV3-1 gene] (PMID 28238834)
- the compound promotes the reaction [RORA protein binds to TRBV5-4 gene] (PMID 28238834)
- the compound promotes the reaction [RORA protein binds to TRDMT1 gene] (PMID 28238834)
- the compound promotes the reaction [RORA protein binds to TRDV2 gene] (PMID 28238834)
- the compound promotes the reaction [RORA protein binds to TREH gene] (PMID 28238834)
- the compound promotes the reaction [RORA protein binds to TREM1 gene] (PMID 28238834)
- the compound promotes the reaction [RORA protein binds to TREM2 gene] (PMID 28238834)

Compound: CGP 52608 (MeSH C092451)
